Curated chemical-gene interactions, Comparative Toxicogenomics Database
Organism: organism not stated

The compound results in decreased activity of protein:
- HMGCR (PMID 15955871)

Compound: pitavastatin (MeSH C108475)
